Reaction: Hexanoyl-CoA + Electron-transferring flavoprotein <-> CO2 + Reduced electron-transferring flavoprotein + trans-Pent-2-enoyl-CoA (SABIO-RK)